# KCTD12 (potassium channel tetramerization domain containing 12)

Organism: Homo sapiens
Source: PhosphoSitePlus regulatory sites

Modified sites with a known effect (1):
- S243 phosphorylation: ITVCGKTsLAKEVFG | function: molecular association, regulation | process: cell growth, induced | protein binding: CDK1 (induced) | PMID 28869606

Protein type: Unknown function
UniProt: Q96CX2
